Reaction class: C1y-C1z:*-C6a:C1a+C1y+C5x-C1a+C1y+C1y; C5x-C1y:*-*:C1x+C1y+O5x-C1x+C1z+O1a
KEGG reaction class RC01163 (atom-type changes at the reaction centre, the different atoms and the matched atoms)

Substrate-product pairs
- 4alpha-Methyl-5alpha-cholest-7-en-3-one / 3beta-Hydroxy-4beta-methyl-5alpha-cholest-7-ene-4alpha-carboxylate
- 4alpha-Methylzymosterol-4-carboxylate / 3-Keto-4-methylzymosterol
- 3beta-Hydroxy-4alpha-methylsteroid-4beta-carboxylate / 4alpha-Methyl-3-oxosteroid
- 3beta-Hydroxy-4beta,14alpha-dimethyl-9beta,19-cyclo-5alpha-ergost-24(24(1))-en-4alpha-carboxylate / Cycloeucalenone

Reactions
- 3beta-Hydroxy-4beta-methyl-5alpha-cholest-7-ene-4alpha-carboxylate + NAD+ <=> 4alpha-Methyl-5alpha-cholest-7-en-3-one + CO2 + NADH + H+ (R04483)
- 3beta-Hydroxy-4beta-methyl-5alpha-cholest-7-ene-4alpha-carboxylate + NADP+ <=> 4alpha-Methyl-5alpha-cholest-7-en-3-one + CO2 + NADPH + H+ (R07149)
- 4alpha-Methylzymosterol-4-carboxylate + NADP+ <=> 3-Keto-4-methylzymosterol + NADPH + H+ + CO2 (R07494)
- 3beta-Hydroxy-4alpha-methylsteroid-4beta-carboxylate + NAD+ <=> 4alpha-Methyl-3-oxosteroid + NADH + CO2 + H+ (R12361)
- 3beta-Hydroxy-4alpha-methylsteroid-4beta-carboxylate + NADP+ <=> 4alpha-Methyl-3-oxosteroid + NADPH + CO2 + H+ (R12362)
- 3beta-Hydroxy-4beta,14alpha-dimethyl-9beta,19-cyclo-5alpha-ergost-24(24(1))-en-4alpha-carboxylate + NAD+ <=> Cycloeucalenone + NADH + CO2 + H+ (R12371)

Pathways
- Steroid biosynthesis (rn00100)
- Metabolic pathways (rn01100)
- Biosynthesis of secondary metabolites (rn01110)

Orthologs
- sterol-4alpha-carboxylate 3-dehydrogenase (decarboxylating) [EC:1.1.1.170] (K07748)
- plant 3beta-hydroxysteroid-4alpha-carboxylate 3-dehydrogenase [EC:1.1.1.418] (K23558)
